FADH2-C4alpha-hydroperoxide + rifampicin + NADH = rifampicin hemiaminal + FADH2 + NAD(+) + H2O + H(+)
Rhea reaction RHEA:58716

Left side:
- FADH2-C4alpha-hydroperoxide [FADH2-C4α-hydroperoxide(2−)]: CHEBI:142775; formula C27H33N9O17P2, charge -2; SMILES Cc1cc2c(cc1C)N(C[C@H](O)[C@H](O)[C@H](O)COP(=O)([O-])OP(=O)([O-])OC[C@H]1O[C@@H](n3cnc4c(N)ncnc43)[C@H](O)[C@@H]1O)C1=NC(=O)NC(=O)C1(OO)N2
- rifampicin [rifampicin zwitterion]: CHEBI:71365; formula C43H58N4O12, charge 0; SMILES CO[C@H]1/C=C/O[C@@]2(C)Oc3c(C)c([O-])c4c(O)c(c(/C=N/N5CC[NH+](C)CC5)c(O)c4c3C2=O)NC(=O)/C(C)=C\C=C\[C@H](C)[C@H](O)[C@@H](C)[C@@H](O)[C@@H](C)[C@H](OC(C)=O)[C@@H]1C
- NADH [NADH(2−)]: CHEBI:57945; formula C21H27N7O14P2, charge -2; SMILES NC(=O)C1=CN([C@@H]2O[C@H](COP(=O)([O-])OP(=O)([O-])OC[C@H]3O[C@@H](n4cnc5c(N)ncnc54)[C@H](O)[C@@H]3O)[C@@H](O)[C@H]2O)C=CC1
Right side:
- rifampicin hemiaminal [rifampicin hemiaminal(2−)]: CHEBI:142729; formula C43H56N4O13, charge -2; SMILES CO[C@H]1/C=C/O[C@@]2(C)Oc3c(C)c([O-])c4c(c3C2=O)C([O-])=C(/C=N/N2CCN(C)CC2)C(O)(NC(=O)/C(C)=C\C=C\[C@H](C)[C@H](O)[C@@H](C)[C@@H](O)[C@@H](C)[C@H](OC(C)=O)[C@@H]1C)C4=O
- FADH2 [FADH2(2−)]: CHEBI:58307; formula C27H33N9O15P2, charge -2; SMILES Cc1cc2c(cc1C)N(C[C@H](O)[C@H](O)[C@H](O)COP(=O)([O-])OP(=O)([O-])OC[C@H]1O[C@@H](n3cnc4c(N)ncnc43)[C@H](O)[C@@H]1O)c1[nH]c(=O)[nH]c(=O)c1N2
- NAD(+) [NAD(1−)]: CHEBI:57540; formula C21H26N7O14P2, charge -1; SMILES NC(=O)c1ccc[n+]([C@@H]2O[C@H](COP(=O)([O-])OP(=O)([O-])OC[C@H]3O[C@@H](n4cnc5c(N)ncnc54)[C@H](O)[C@@H]3O)[C@@H](O)[C@H]2O)c1
- H2O [water]: CHEBI:15377; formula H2O, charge 0; SMILES O
- H(+) [hydron]: CHEBI:15378; formula H, charge 1; SMILES [H+]
Reaction SMILES (left to right): CC1=CC2=C(C=C1C)N(C[C@H](O)[C@H](O)[C@H](O)COP(=O)([O-])OP(=O)([O-])OC[C@H]1O[C@@H](N3C=NC4=C3N=CN=C4N)[C@H](O)[C@@H]1O)C1=NC(=O)NC(=O)C1(OO)N2.CO[C@H]1/C=C/O[C@@]2(C)OC3=C(C2=O)C2=C(O)\C(/C=N/N4CC[NH+](C)CC4)=C(NC(=O)/C(C)=C\C=C\[C@H](C)[C@H](O)[C@@H](C)[C@@H](O)[C@@H](C)[C@H](OC(C)=O)[C@@H]1C)/C(O)=C\2C(/[O-])=C\3C.NC(=O)C1=CN([C@@H]2O[C@H](COP(=O)([O-])OP(=O)([O-])OC[C@H]3O[C@@H](N4C=NC5=C4N=CN=C5N)[C@H](O)[C@@H]3O)[C@@H](O)[C@H]2O)C=CC1>>CO[C@H]1/C=C/O[C@@]2(C)OC3=C(C)C([O-])=C4C(=O)C(O)(NC(=O)/C(C)=C\C=C\[C@H](C)[C@H](O)[C@@H](C)[C@@H](O)[C@@H](C)[C@H](OC(C)=O)[C@@H]1C)C(/C=N/N1CCN(C)CC1)=C([O-])C4=C3C2=O.CC1=CC2=C(C=C1C)N(C[C@H](O)[C@H](O)[C@H](O)COP(=O)([O-])OP(=O)([O-])OC[C@H]1O[C@@H](N3C=NC4=C3N=CN=C4N)[C@H](O)[C@@H]1O)C1=C(N2)C(=O)NC(=O)N1.NC(=O)C1=CC=C[N+]([C@@H]2O[C@H](COP(=O)([O-])OP(=O)([O-])OC[C@H]3O[C@@H](N4C=NC5=C4N=CN=C5N)[C@H](O)[C@@H]3O)[C@@H](O)[C@H]2O)=C1.[H]O[H].[H+]
Status: approved, chemically balanced.
Comment: RHEA:58716 part of RHEA:58712

Literature: PMID:29578336
